[3H]iloprost
Type: synthetic organic

Targets:
1. IP receptor [Ptgir] (agonist, full agonist; pKd 8.9; rat; PMID 7803522)
2. IP receptor [PTGIR] (agonist, full agonist; pKd 7.7-9.0; human; PMID 16604093, 10634944, 7512962, 22480736)
3. IP receptor [Ptgir] (agonist, full agonist; pKd 8.3; mouse; PMID 7511597)